Relations of Homo sapiens GPAT4 in Comparative Toxicogenomics Database, through Pathway Commons
Gene-to-gene relations here were derived automatically, often by joining two papers through a shared chemical. They need not mean that one gene acts on the other.

GPAT4 has its expression controlled by INS [PMID 28628672].
GPAT4 is affected by 2,3,7,8-tetrachlorodibenzodioxine [PMID 21570461, 22298810]; 3-isobutyl-1-methyl-7H-xanthine [PMID 28628672]; Arsenic [PMID 25304211]; CGP 52608 [PMID 28238834]; Enterolactone [PMID 19167446]; GW 4064 [PMID 30611723]; Resveratrol [PMID 19167446]; aflatoxin B1 [PMID 22100608]; aristolochic acid A [PMID 33212167]; benzo[a]pyrene [PMID 27901495]; benzo[e]pyrene [PMID 30157460]; bisphenol A [PMID 31601247]; bisphenol F [PMID 28628672]; coumestrol [PMID 19167446]; dexamethasone [PMID 28628672]; farnesol [PMID 30611723]; indometacin [PMID 28628672]; methapyrilene [PMID 30157460]; oleic acid [PMID 30611723]; paracetamol [PMID 22230336]; urethane [PMID 28818685].
GPAT4 is in a complex with RORA.